Category: Chloroperoxidase
Organism: Homo sapiens
Source: Phosphatome, fold

Members (18):
DOLPP1, G6PC1, G6PC2, G6PC3, PLPP1, PLPP2, PLPP3, PLPP4, PLPP5, PLPP6, PLPP7, PLPPR1, PLPPR2, PLPPR3, PLPPR4, PLPPR5, SGPP1, SGPP2